Organism: Homo sapiens
Specific function: Receptor for corticotropin (ACTH). This receptor is mediated by G proteins (G(s)) which activate adenylate cyclase (cAMP).
Domains: 7tm_1 (PF00001)

Pathways:
Aldosterone synthesis and secretion (map04925); cAMP signaling pathway (map04024); Cortisol synthesis and secretion (map04927); Cushing syndrome (map04934); Neuroactive ligand-receptor interaction (map04080)

Gene Ontology:
Biological process: placenta development; adenylate cyclase-activating G-protein coupled receptor signaling pathway; G-protein coupled receptor signaling pathway; negative regulation of inflammatory response to antigenic stimulus; G protein-coupled receptor signaling pathway, coupled to cyclic nucleotide second messenger; regulation of metabolic process
Cellular component: cytoplasm; plasma membrane; integral to plasma membrane
Molecular function: G protein-coupled receptor activity; corticotropin receptor activity; melanocortin receptor activity

References:
PMID 14702039, PMID 15489334, PMID 1325670, PMID 8463333, PMID 19329486, PMID 20371771, PMID 15654338, PMID 8094489, PMID 8227361, PMID 8636348, PMID 10971458, PMID 20108423

Protein: Adrenocorticotropic hormone receptor (gene MC2R, UniProt Q01718, HMDBP12756); also called ACTH receptor, ACTH-R, Adrenocorticotropin receptor, Melanocortin receptor 2, MC2-R